Curated lipid reactions of one Homo sapiens enzyme (SwissLipids):

1. H2O + leukotriene C4 => leukotriene D4 + L-glutamate (RHEA:31564)

Name of this entry: GGT1 (Glutathione hydrolase 1 proenzyme, P19440), Homo sapiens.